Daci_3053 regulon
Polaromonas sp. JS666, RegPrecise 3

Biological process: Glycolate utilization; Lactate utilization
Regulator family: GntR/Others
Regulator locus tag: Bpro_2754
Regulog: Daci_3053 - Comamonadaceae
Regulator type: Transcription factor
Size: 7 genes in 3 operons
Method: comparative genomics reconstruction; positions are relative to the first gene's start codon

Regulated operons:
- Daci_3053-dld2. Sites: TTTTTGCATACAAAAT at -86 (score 5.8); TTTTTGCATACAGAAT at -22 (score 5.2). Genes: Daci_3053 (Bpro_2754): Transcriptional regulator associated with tricarboxylic transport, GntR family; dld2 (Bpro_2755): D-lactate dehydrogenase, alternative.
- sgaA2. Sites: ATTATGCATACAAAAG at -111 (score 5.1); AAATTGTATGCAATTT at -33 (score 4.4). Genes: sgaA2 (Bpro_0548): Serine--glyoxylate aminotransferase (EC 2.6.1.45).
- sgaA-Daci_3770-Daci_3771-Daci_3772. Sites: ATTCTGTATGCAAAAA at -122 (score 5.2); ATTTTGTATGCAAAAA at -58 (score 5.8). Genes: sgaA (Bpro_2753): Serine--glyoxylate aminotransferase (EC 2.6.1.45); Daci_3770 (Bpro_2752): putative exported protein; Daci_3771 (Bpro_2751): Formyl-CoA transferase/acyl-CoA transferase/carnitine dehydratase; Daci_3772 (Bpro_2750): Enoyl-CoA hydratase/isomerase.
